# cytosolic carboxypeptidase protein 1
KEGG ortholog K23435
Symbol: AGTPBP1, CCP1
EC: 3.4.17.24

Diseases:
Childhood-onset neurodegeneration with cerebellar atrophy (H02738)

Functional classification:
KEGG Orthology (KO) > Brite Hierarchies > Protein families: metabolism > Peptidases and inhibitors
Enzymes > 3. Hydrolases > 3.4  Acting on peptide bonds (peptidases) > 3.4.17  Metallocarboxypeptidases > 3.4.17.24  tubulin-glutamate carboxypeptidase
Peptidases and inhibitors > Metallo peptidases > Family M14: carboxypeptidase A family

Genes in model organisms:
Homo sapiens (human): AGTPBP1
Mus musculus (house mouse): Agtpbp1
Caenorhabditis elegans (nematode): ccpp-1
Rattus norvegicus (rat): Agtpbp1
Danio rerio (zebrafish): agtpbp1

References:
Harris A et al. Regenerating motor neurons express Nna1, a novel ATP/GTP-binding protein related to zinc carboxypeptidases. Mol Cell Neurosci 16:578-96 (2000) PMID:11083920
